EXOSC5: innate immunity interactions
Curated in InnateDB. Organism: Homo sapiens.

- AICDA physically associates with EXOSC5 (physical association). anti bait coimmunoprecipitation, B cell, Burkitt lymphoma cell line, PMID 21255825
- AICDS physically associates with EXOSC5 (physical association). anti bait coimmunoprecipitation, B cell, Burkitt lymphoma cell line, PMID 21255825